Organism: Saccharomyces cerevisiae S288C
Source: CYC2008 curated catalogue

Subunits:
NEM1
SPO7

Method: Affinity Capture-Western
References: PMID 9822591

Complex: Nem1p/Spo7p complex